1,2,3,7,8-pentachlorodibenzofuran
Pusa sibirica, Comparative Toxicogenomics Database, MeSH C057584

1,2,3,7,8-pentachlorodibenzofuran results in increased expression of mRNA:
- AHR (PMID 16111922)
